Participants:
- L-alanyl-L-glutamate [L-alanyl-L-glutamate(1−)]: CHEBI:61396; formula C8H13N2O5, charge -1; SMILES C[C@H]([NH3+])C(=O)N[C@@H](CCC(=O)[O-])C(=O)[O-]
- H2O [water]: CHEBI:15377; formula H2O, charge 0; SMILES O
- L-alanine [L-alanine zwitterion]: CHEBI:57972; formula C3H7NO2, charge 0; SMILES C[C@H]([NH3+])C(=O)[O-]
- L-glutamate [L-glutamate(1−)]: CHEBI:29985; formula C5H8NO4, charge -1; SMILES [NH3+][C@@H](CCC(=O)[O-])C(=O)[O-]
Reaction SMILES (left to right): C[C@H]([NH3+])C(=O)N[C@@H](CCC(=O)[O-])C(=O)[O-].[H]O[H]>>C[C@H]([NH3+])C(=O)[O-].[NH3+][C@@H](CCC(=O)[O-])C(=O)[O-]
Status: approved, chemically balanced.

Literature: PMID:15901686

These participants make up RHEA:29335: L-alanyl-L-glutamate + H2O = L-alanine + L-glutamate
Cross-references: MetaCyc RXN0-6981
